# Trehalose + H2O <=> 2 D-Glucose
KEGG reaction R06103

Equation:
Trehalose + H2O <=> 2 D-Glucose

Compounds:
- H2O (C00001, H2O)
- D-Glucose (C00031, C6H12O6)

Enzymes:
- alpha,alpha-trehalase (EC 3.2.1.28)

Comment:
- Same as: R00010
